3-hexulose-6-phosphate synthase
Rhea reaction RHEA:25201

Enzyme classification: EC 4.1.2.43, 3-hexulose-6-phosphate synthase
Equation: D-ribulose 5-phosphate + formaldehyde = D-arabino-hex-3-ulose 6-phosphate
Left side:
- D-ribulose 5-phosphate [D-ribulose 5-phosphate(2−)]: CHEBI:58121; formula C5H9O8P, charge -2; SMILES O=C(CO)[C@H](O)[C@H](O)COP(=O)([O-])[O-]
- formaldehyde: CHEBI:16842; formula CH2O, charge 0; SMILES C=O
Right side:
- D-arabino-hex-3-ulose 6-phosphate [D-arabino-hex-3-ulose 6-phosphate(2−)]: CHEBI:58542; formula C6H11O9P, charge -2; SMILES O=C([C@H](O)CO)[C@H](O)[C@H](O)COP(=O)([O-])[O-]
Reaction SMILES (left to right): O=C(CO)[C@H](O)[C@H](O)COP(=O)([O-])[O-].[H]C([H])=O>>O=C([C@H](O)CO)[C@H](O)[C@H](O)COP(=O)([O-])[O-]
Status: approved, chemically balanced.
Gene Ontology function: GO:0043801 hexulose-6-phosphate synthase activity
Cross-references: KEGG R05338; MetaCyc R10-RXN

Enzymes curated in Swiss-Prot (33 proteins, 30 organisms):
- Methanocaldococcus jannaschii (strain ATCC 43067 / DSM 2661 / JAL-1 / JCM 10045 / NBRC 100440) (Methanococcus jannaschii): fae-hps, Bifunctional enzyme Fae/Hps (Q58842; experimental; PMID:16237021)
- Methanosarcina barkeri (strain Fusaro / DSM 804): hpsA, 3-hexulose-6-phosphate synthase (Q46DA4); faeB-hpsB, Bifunctional enzyme Fae/Hps (Q46DY5; experimental; PMID:16075199)
- Archaeoglobus fulgidus (strain ATCC 49558 / DSM 4304 / JCM 9628 / NBRC 100126 / VC-16): fae-hps, Bifunctional enzyme Fae/Hps (O28964; by sequence model)
- Bacillus subtilis (strain 168): hxlA, 3-hexulose-6-phosphate synthase (P42405)
- Methanocella arvoryzae (strain DSM 22066 / NBRC 105507 / MRE50): fae-hps, Bifunctional enzyme Fae/Hps (Q0W644; by sequence model)
- Methanococcoides burtonii (strain DSM 6242 / NBRC 107633 / OCM 468 / ACE-M): fae-hps, Bifunctional enzyme Fae/Hps (Q12UK3; by sequence model)
- Methanoculleus marisnigri (strain ATCC 35101 / DSM 1498 / JR1): fae-hps, Bifunctional enzyme Fae/Hps (A3CUG8; by sequence model)
- Methanoregula boonei (strain DSM 21154 / JCM 14090 / 6A8): fae-hps, Bifunctional enzyme Fae/Hps (A7I6C9; by sequence model)
- Methanosarcina acetivorans (strain ATCC 35395 / DSM 2834 / JCM 12185 / C2A): fae-hps, Bifunctional enzyme Fae/Hps (Q8THA9; by sequence model)
- Methanosarcina mazei (strain ATCC BAA-159 / DSM 3647 / Goe1 / Go1 / JCM 11833 / OCM 88) (Methanosarcina frisia): fae-hps, Bifunctional enzyme Fae/Hps (Q8PXE1; by sequence model)
- Methanosphaera stadtmanae (strain ATCC 43021 / DSM 3091 / JCM 11832 / MCB-3): fae-hps, Bifunctional enzyme Fae/Hps (Q2NE86; by sequence model)
- Methanosphaerula palustris (strain ATCC BAA-1556 / DSM 19958 / E1-9c): fae-hps, Bifunctional enzyme Fae/Hps (B8GGX9; by sequence model)
- Methanospirillum hungatei JF-1 (strain ATCC 27890 / DSM 864 / NBRC 100397 / JF-1): fae-hps, Bifunctional enzyme Fae/Hps (Q2FQ74; by sequence model)
- Methanothermobacter thermautotrophicus (strain ATCC 29096 / DSM 1053 / JCM 10044 / NBRC 100330 / Delta H) (Methanobacterium thermoautotrophicum): fae-hps, Bifunctional enzyme Fae/Hps (O27518; by sequence model)
- Methanothrix thermoacetophila (strain DSM 6194 / JCM 14653 / NBRC 101360 / PT) (Methanosaeta thermophila): fae-hps, Bifunctional enzyme Fae/Hps (A0B7U9; by sequence model)
- Methylomonas aminofaciens: rmpA, 3-hexulose-6-phosphate synthase (Q48907)
- Mycobacterium gastri: rmpA, 3-hexulose-6-phosphate synthase (Q9LBW4)
- Staphylococcus aureus (strain COL): SACOL0617, 3-hexulose-6-phosphate synthase (Q5HIA5)
- Staphylococcus aureus (strain MRSA252): SAR0574, 3-hexulose-6-phosphate synthase (Q6GJ99)
- Staphylococcus aureus (strain MSSA476): SAS0528, 3-hexulose-6-phosphate synthase (Q6GBR7)
- Staphylococcus aureus (strain MW2): MW0525, 3-hexulose-6-phosphate synthase (Q8NXX1)
- Staphylococcus aureus (strain Mu50 / ATCC 700699): SAV0570, 3-hexulose-6-phosphate synthase (Q99W39)
- Staphylococcus aureus (strain N315): SA0528, 3-hexulose-6-phosphate synthase (Q7A774)
- Staphylococcus aureus (strain NCTC 8325 / PS 47): SAOUHSC_00553, 3-hexulose-6-phosphate synthase (Q2G0K7)
- Staphylococcus aureus (strain USA300): SAUSA300_0555, 3-hexulose-6-phosphate synthase (Q2FJ70)
- Staphylococcus aureus (strain bovine RF122 / ET3-1): SAB0520, 3-hexulose-6-phosphate synthase (Q2YS94)
- Staphylococcus epidermidis (strain ATCC 12228 / FDA PCI 1200): SE_0341, 3-hexulose-6-phosphate synthase (Q8CQ69)
- Staphylococcus epidermidis (strain ATCC 35984 / DSM 28319 / BCRC 17069 / CCUG 31568 / BM 3577 / RP62A): SERP0216, 3-hexulose-6-phosphate synthase (Q5HRH7)
- Staphylococcus haemolyticus (strain JCSC1435): SH2420, 3-hexulose-6-phosphate synthase (Q4L3P8)
- Staphylococcus saprophyticus subsp. saprophyticus (strain ATCC 15305 / DSM 20229 / NCIMB 8711 / NCTC 7292 / S-41): SSP2148, 3-hexulose-6-phosphate synthase 3 (Q49VB7); SSP1626, 3-hexulose-6-phosphate synthase 2 (Q49WT0); SSP1619, 3-hexulose-6-phosphate synthase 1 (Q49WT7)

Literature: PMID:4219834, PMID:564713, PMID:15901685
